Pathway figure: Schematic of the itch spinal cord circuit.The initial stages of the itch-circuit in the spinal cord are characterized by the expression of neuropeptides and the post-synaptic expression of their cognate receptors
Paper: Molecular dissection of itch. Mark A. Hoon. Curr Opin Neurobiol. ;34:61-66. PMC4539294, F2
Possible Homo sapiens genes, matched automatically to the figure's text: GRP, NPPB, NPR1, ITCH, SST

Caption: Schematic of the itch spinal cord circuit.The initial stages of the itch-circuit in the spinal cord are characterized by the expression of neuropeptides and the post-synaptic expression of their cognate receptors. Initially Nppb is released from primary puriceptive neurons (black arrow) and activates Npr1-expressing spinal cord neurons. In turn, Npr1-neurons release GRP which activates tertiary GRPR-expressing cells. The GRPR-neurons then directly or indirectly, (broken white arrow) activate projection neurons which send projections to higher brain centers. Inhibitory Bhlhb5-interneurons (green) express Sst2a receptors and can be hyperpolarized by somatostatin. The Bhlhb5-cells are thought to release the kappa-opioid dynorphin in response to activation by primary afferent DRG stimulation. Dynorphin causes inhibition of the excitatory (red) itch pathway.
